Curated chemical-gene interactions, Comparative Toxicogenomics Database
Organism: Homo sapiens

Effects on cell and tissue processes:
- the compound results in decreased cell population proliferation, in Pancreas, Cell Line, Tumor (PMID 11390017)

Compound: JV 1-36 (MeSH C403071)
